Fertilin complex (Adam1a, Adam2)
Mus musculus, CORUM

ADAM1a/ADAM2 fertilin may be implicated in the selective transport of specific sperm proteins including ADAM3 from the endoplasmic reticulum of testicular germ cells onto the cell surface.

Functions: protein transport; protein transporter activity
Purification: coimmunoprecipitation
Reference: PMID 15194697

Subunits (2):
- Adam1a (a disintegrin and metallopeptidase domain 1a): Disintegrin and metalloproteinase domain-containing protein 1a
- Adam2 (a disintegrin and metallopeptidase domain 2): Disintegrin and metalloproteinase domain-containing protein 2
